UMP biosynthesis via de novo pathway in Shewanella sp. (strain MR-7)

Class: Pyrimidine metabolism

Sub-pathway: (S)-dihydroorotate from bicarbonate
Step 3 of 3: Dihydroorotase, gene pyrC (Shewmr7_3162), UniProt Q0HRV9, EC 3.5.2.3
  (S)-dihydroorotate + H2O = N-carbamoyl-L-aspartate + H(+) [RHEA:24296]
  Cofactors: Zn(2+)
  Evidence for the pathway: by sequence model

Sub-pathway: orotate from (S)-dihydroorotate (quinone route)
Step 1 of 1: Dihydroorotate dehydrogenase (quinone), gene pyrD (Shewmr7_1756), UniProt Q0HVV6, EC 1.3.5.2
  (S)-dihydroorotate + a quinone = orotate + a quinol [RHEA:30187]
  Cofactors: FMN
  Location: Cell membrane; Peripheral membrane protein
  Function: Catalyzes the conversion of dihydroorotate to orotate with quinone as electron acceptor.
  Evidence for the pathway: by sequence model
